MNXR153779: UDPglucose:1,2-diacylglycerol 3-beta-D-glucosyltransferase (n-C18 3)

Reaction: 3-D-glucosyl-1,2-Diacylglycerol (n-C18 3) + UDP = UDP-alpha-D-glucose + 1,2-Diacyl-sn-glycerol (dioctadec-9-12-15-trienoyl, n-C18 3)
Not balanced or not checked.
Compounds:
- 3-D-glucosyl-1,2-Diacylglycerol (n-C18 3) (MNXM1091603; biggM:12mgdg183_9_12_15)
- UDP (MNXM1102128; chebi:58223), C9H11N2O12P2, charge -3, SMILES O=C1C=CN([C@@H]2O[C@H](COP(=O)([O-])OP(=O)([O-])[O-])[C@@H](O)[C@H]2O)C(=O)N1
- UDP-alpha-D-glucose (MNXM1364019; chebi:58885), C15H22N2O17P2, charge -2, SMILES O=C1C=CN([C@@H]2O[C@H](COP(=O)([O-])OP(=O)([O-])O[C@H]3O[C@H](CO)[C@@H](O)[C@H](O)[C@H]3O)[C@@H](O)[C@H]2O)C(=O)N1
- 1,2-Diacyl-sn-glycerol (dioctadec-9-12-15-trienoyl, n-C18 3) (MNXM147346; biggM:12dgr183_9_12_15)

The same reaction in each source database:
- BiGG 12MGDG183_9_12_15 (UDPglucose:1,2-diacylglycerol 3-beta-D-glucosyltransferase (n-C18 3)): H+ + UDP C9H11N2O12P2 + 3-D-glucosyl-1,2-Diacylglycerol (n-C18 3) = UDPglucose + 1,2-Diacyl-sn-glycerol (dioctadec-9-12-15-trienoyl, n-C18 3)
